# HLA-DPA2
Organism: Homo sapiens

Receptors in cell-cell communication lists:
1. LAG3 (Lymphocyte activation gene 3 protein): listed by ICELLNET v2; Checkpoint: Lag3; PMID 26927206, 22437870